Transport, Mitochondrial in Trypanosoma cruzi Dm28c
Subsystem of iIS312, a genome-scale metabolic model of Trypanosoma cruzi Dm28c. It holds 20 reactions.

1. CO2 transport  diffusion   mitochondrial
   CO2 [cytosol] <=> CO2 [mitochondria]

2. Alanine transport from mitochondia to cytoplasm
   L-Alanine [mitochondria] <=> L-Alanine [cytosol]

3. H2O transport  mitochondrial
   H2O [cytosol] <=> H2O [mitochondria]

4. Threonine mitochondrial transport via proton symport
   H+ [cytosol] + L-Threonine [cytosol] <=> H+ [mitochondria] + L-Threonine [mitochondria]

5. Pyruvate mitochondrial transport via proton symport
   H+ [cytosol] + Pyruvate [cytosol] => H+ [mitochondria] + Pyruvate [mitochondria]

6. Proline/H+ symporter, mitochondrial
   H+ [cytosol] + L-Proline [cytosol] <=> H+ [mitochondria] + L-Proline [mitochondria]

7. Acetyl-CoATransporter(mito/cytosol)
   Acetyl-CoA [cytosol] <=> Acetyl-CoA [mitochondria]

8. CoA transporter  mitochondrial   irreversible
   CoA [cytosol] <=> CoA [mitochondria]

9. Phosphate transporter  mitochondrial
   H+ [cytosol] + Phosphate [cytosol] <=> H+ [mitochondria] + Phosphate [mitochondria]

10. NH3 mitochondrial transport
   Ammonium [cytosol] <=> Ammonium [mitochondria]

11. ADP/ATP transporter, mitochondrial, EC 2.7.4.6
   ADP C10H12N5O10P2 [cytosol] + ATP C10H12N5O13P3 [mitochondria] => ADP C10H12N5O10P2 [mitochondria] + ATP C10H12N5O13P3 [cytosol]

12. O2 transport  diffusion
   O2 [cytosol] <=> O2 [mitochondria]

13. Oxaloacetatetransporter,mitochondrion
   Oxaloacetate [cytosol] <=> Oxaloacetate [mitochondria]

14. Glycine passive transport to mitochondria
   Glycine [cytosol] <=> Glycine [mitochondria]

15. Acetate transport  mitochondrial
   Acetate [cytosol] <=> Acetate [mitochondria]

16. Citrate transport  mitochondrial
   Citrate [cytosol] + L-Malate [mitochondria] <=> Citrate [mitochondria] + L-Malate [cytosol]

17. Dicarboxylate/tricarboxylate carrier (mal:akg), mitochondrial
   2-Oxoglutarate [mitochondria] + L-Malate [cytosol] <=> 2-Oxoglutarate [cytosol] + L-Malate [mitochondria]

18. Dicarboxylate transport, mitochondrial
   L-Malate [cytosol] + Succinate [mitochondria] <=> L-Malate [mitochondria] + Succinate [cytosol]

19. Aspartate glutamate transporter
   L-Aspartate [mitochondria] + L-Glutamate [cytosol] <=> L-Aspartate [cytosol] + L-Glutamate [mitochondria]

20. Aspartatetransport,mitochondrion
   L-Aspartate [cytosol] <=> L-Aspartate [mitochondria]